11,12-dihydroxyeicosatetraenoic acid
Homo sapiens, Comparative Toxicogenomics Database, MeSH C053873

Effects on cell and tissue processes:
- [12-Hydroxy-5,8,10,14-eicosatetraenoic Acid affects arachidonic acid metabolic process] which results in increased chemical synthesis of 11,12-dihydroxyeicosatetraenoic acid, in Heart Ventricles, Myocytes, Cardiac, Cells, Cultured (PMID 25600587)
- [5-hydroxy-6,8,11,14-eicosatetraenoic acid affects arachidonic acid metabolic process] which results in increased chemical synthesis of 11,12-dihydroxyeicosatetraenoic acid, in Heart Ventricles, Myocytes, Cardiac, Cells, Cultured (PMID 25600587)
